Pathway: glycine biosynthesis
Organism: Lactococcus lactis subsp. lactis (strain IL1403) (Streptococcus lactis)

Class: Amino-acid biosynthesis

Sub-pathway: glycine from L-serine
Step 1 of 1: Serine hydroxymethyltransferase, gene glyA (LL0601), UniProt Q9CHW7, EC 2.1.2.1
  (6R)-5,10-methylene-5,6,7,8-tetrahydrofolate + glycine + H2O = (6S)-5,6,7,8-tetrahydrofolate + L-serine [RHEA:15481]
  Cofactors: pyridoxal 5'-phosphate
  Location: Cytoplasm
  Function: Catalyzes the reversible interconversion of serine and glycine with tetrahydrofolate (THF) serving as the one-carbon carrier. This reaction serves as the major source of one-carbon groups required for the biosynthesis of purines, thymidylate, methionine, and other important biomolecules. Also exhibits THF-independent aldolase activity toward beta-hydroxyamino acids, producing glycine and aldehydes, via a retro-aldol mechanism.
  Evidence for the pathway: by sequence model
